SEED subsystem: Teichuronic acid biosynthesis

Functional roles, each with the reactions it catalyses.

UDP-glucose dehydrogenase (EC 1.1.1.22)
  rxn00211: H2O + 2 NAD + UDP-glucose <=> 2 NADH + 3 H+ + UDPglucuronate
Putative N-acetylgalactosaminyl-diphosphoundecaprenol glucuronosyltransferase
  rxn09996: 45 UDPglucuronate + 45 UDP-N-acetyl-D-galactosamine <=> 45 UDP + 45 H+ + 45 UMP + teichuronic acid (GlcA+GalNac, 45 repeating unit)
Putative teichuronic acid biosynthesis glycosyl transferase TuaC
  rxn09996: 45 UDPglucuronate + 45 UDP-N-acetyl-D-galactosamine <=> 45 UDP + 45 H+ + 45 UMP + teichuronic acid (GlcA+GalNac, 45 repeating unit)
Putative teichuronic acid biosynthesis glycosyl transferase TuaH
  rxn09996: 45 UDPglucuronate + 45 UDP-N-acetyl-D-galactosamine <=> 45 UDP + 45 H+ + 45 UMP + teichuronic acid (GlcA+GalNac, 45 repeating unit)
Teichuronic acid biosynthesis protein TuaB
  rxn09996: 45 UDPglucuronate + 45 UDP-N-acetyl-D-galactosamine <=> 45 UDP + 45 H+ + 45 UMP + teichuronic acid (GlcA+GalNac, 45 repeating unit)
Teichuronic acid biosynthesis protein TuaE, putative secreted polysaccharide polymerase
  rxn09996: 45 UDPglucuronate + 45 UDP-N-acetyl-D-galactosamine <=> 45 UDP + 45 H+ + 45 UMP + teichuronic acid (GlcA+GalNac, 45 repeating unit)
Teichuronic acid biosynthesis protein TuaF
  rxn09996: 45 UDPglucuronate + 45 UDP-N-acetyl-D-galactosamine <=> 45 UDP + 45 H+ + 45 UMP + teichuronic acid (GlcA+GalNac, 45 repeating unit)
Undecaprenyl-phosphate N-acetylglucosaminyl 1-phosphate transferase (EC 2.7.8.-)
  rxn08040: UDP-N-acetylglucosamine + Undecaprenylphosphate <=> UMP + Undecaprenyl diphospho N-acetyl-glucosamine
  rxn10307: 24 UDP-N-acetylglucosamine + Palmitoyllipoteichoic acid (n=24), linked, unsubstituted <=> 24 UDP + 24 H+ + Palmitoyllipoteichoic acid (n=24), linked, N-acetyl-D-glucosamine
  rxn10308: 24 UDP-N-acetylglucosamine + Myristoyllipoteichoic acid (n=24), linked, unsubstituted <=> 24 UDP + 24 H+ + Myristoyllipoteichoic acid (n=24), linked, N-acetyl-D-glucosamine
  rxn10309: 24 UDP-N-acetylglucosamine + Stearoyllipoteichoic acid (n=24), linked, unsubstituted <=> 24 UDP + 24 H+ + Stearoyllipoteichoic acid (n=24), linked, N-acetyl-D-glucosamine
  rxn10310: 24 UDP-N-acetylglucosamine + Isoheptadecanoyllipoteichoic acid (n=24), linked, unsubstituted <=> 24 UDP + 24 H+ + Isoheptadecanoyllipoteichoic acid (n=24), linked, N-acetyl-D-glucosamine
  rxn10311: 24 UDP-N-acetylglucosamine + Anteisoheptadecanoyllipoteichoic acid (n=24), linked, unsubstituted <=> 24 UDP + 24 H+ + Anteisoheptadecanoyllipoteichoic acid (n=24), linked, N-acetyl-D-glucosamine
  rxn10312: 24 UDP-N-acetylglucosamine + Isotetradecanoyllipoteichoic acid (n=24), linked, unsubstituted <=> 24 UDP + 24 H+ + Isotetradecanoyllipoteichoic acid (n=24), linked, N-acetyl-D-glucosamine
  rxn10313: 24 UDP-N-acetylglucosamine + Isopentadecanoyllipoteichoic acid (n=24), linked, unsubstituted <=> 24 UDP + 24 H+ + Isopentadecanoyllipoteichoic acid (n=24), linked, N-acetyl-D-glucosamine
  rxn10314: 24 UDP-N-acetylglucosamine + Anteisopentadecanoyllipoteichoic acid (n=24), linked, unsubstituted <=> 24 UDP + 24 H+ + Anteisopentadecanoyllipoteichoic acid (n=24), linked, N-acetyl-D-glucosamine
  rxn10315: 24 UDP-N-acetylglucosamine + Isohexadecanoyllipoteichoic acid (n=24), linked, unsubstituted <=> 24 UDP + 24 H+ + Isohexadecanoyllipoteichoic acid (n=24), linked, N-acetyl-D-glucosamine

Class: Cell Wall and Capsule > Gram-Positive cell wall components